MNXR204600: reaction in the MetaNetX namespace

Reaction: digoxin (MNXM1137715) [side 1] = digoxin (MNXM1137715) [side 2]
Mass and charge balanced. Transport between compartments.
Compounds:
- digoxin (MNXM1137715; chebi:145795), C41H63O14, charge -1, SMILES C[C@H]1O[C@@H](O[C@H]2[C@@H](O)C[C@H](O[C@H]3[C@@H](O)C[C@H](O[C@H]4CC[C@@]5(C)[C@H](CC[C@@H]6[C@@H]5C[C@@H](O)[C@]5(C)[C@@H](C7=CC(=O)O[CH-]7)CC[C@]65O)C4)O[C@@H]3C)O[C@@H]2C)C[C@H](O)[C@@H]1O

The same reaction in each source database:
- VMH DIGOXINte: Digoxin [cytosol] => Digoxin [extracellular]
- VMH DIGOXINtepp: Digoxin [cytosol] => Digoxin [periplasm]
- VMH DIGOXINtex: Digoxin [extracellular] => Digoxin [periplasm]
